Automatic matches of the figure's words to Homo sapiens gene names (unchecked): ACE, TH, CLU, AN, PDC

Caption: A schematic representation of the SARS-CoV-2 signaling pathway. The pathway map represents protein–protein interactions and the downstream molecular events regulated by SARS-CoV-2 including molecular association, catalysis, and gene regulation events. Each event is color-coded as described in the pathway legend. Information on site and residue of post-translational modification is also included in the pathway map
Paper: SARS-CoV-2 signaling pathway map: A functional landscape of molecular mechanisms in COVID-19. D. A. B. Rex, et al. J Cell Commun Signal. 2021 Dec;15(4):601-608. PMC8237035, F1
Pathway figure: SARS-CoV-2 signaling pathway map: A functional landscape of molecular mechanisms in COVID-19
